Reaction: NADH (MNXM10) + 2 an oxidized flavorubredoxin (MNXM1134614) = 2 a reduced flavorubredoxin (MNXM1134752) + H(+) (MNXM1) + NAD(+) (MNXM8)
Mass and charge balanced.
Compounds:
- NADH (MNXM10; chebi:57945), C21H27N7O14P2, charge -2, SMILES NC(=O)C1=CN([C@@H]2O[C@H](COP(=O)([O-])OP(=O)([O-])OC[C@H]3O[C@@H](N4C=NC5=C4N=CN=C5N)[C@H](O)[C@@H]3O)[C@@H](O)[C@H]2O)C=CC1
- an oxidized flavorubredoxin (MNXM1134614; metacycM:Oxidized-Flavorubredoxins), Fe*8, charge 3, SMILES [*][*][Fe+3]([*][*])([*][*])[*][*]
- a reduced flavorubredoxin (MNXM1134752; metacycM:Reduced-Flavorubredoxins), Fe*8, charge 2, SMILES [*][*][Fe+2]([*][*])([*][*])[*][*]
- H(+) (MNXM1; mnx:PROTON), H, charge 1, SMILES [H+]
- NAD(+) (MNXM8; chebi:57540), C21H26N7O14P2, charge -1, SMILES NC(=O)C1=CC=C[N+]([C@@H]2O[C@H](COP(=O)([O-])OP(=O)([O-])OC[C@H]3O[C@@H](N4C=NC5=C4N=CN=C5N)[C@H](O)[C@@H]3O)[C@@H](O)[C@H]2O)=C1

The same reaction in each source database:
- MetaCyc: NAD+ + 2 a reduced flavorubredoxin + H+ <= NADH + 2 an oxidized flavorubredoxin

Names: rubredoxin--NAD(+) reductase
EC numbers: 1.18.1.1 (rubredoxin--NAD(+) reductase)
Source identifiers: MetaCyc RXN-22001
MetaNetX MNXR193594
